Pathway: 4-amino-4-deoxy-beta-L-arabinose-lipid A biosynthesis
Organism: Escherichia coli O127:H6 (strain E2348/69 / EPEC)

Class: Lipopolysaccharide metabolism

Member: Undecaprenyl phosphate-alpha-4-amino-4-deoxy-L-arabinose arabinosyl transferase, gene arnT (E2348C_2401), UniProt B7UFR9, EC 2.4.2.43
  4-amino-4-deoxy-alpha-L-arabinopyranosyl di-trans,octa-cis-undecaprenyl phosphate + lipid IVA = lipid IIA + di-trans,octa-cis-undecaprenyl phosphate.
  Location: Cell inner membrane; Multi-pass membrane protein
  Function: Catalyzes the transfer of the L-Ara4N moiety of the glycolipid undecaprenyl phosphate-alpha-L-Ara4N to lipid A. The modified arabinose is attached to lipid A and is required for resistance to polymyxin and cationic antimicrobial peptides.
  Evidence for the pathway: by sequence model
